Sulfanitran (USAN/INN)
KEGG drug D05951

## Properties
* Formula: C14H13N3O5S
* Exact mass: 335.0576
* Mol weight: 335.34

## Efficacy
* Antibacterial, Coccidiostat (for poultry)

## Cross-references
* CAS: 122-16-7
* PubChem: 47207609
* LigandBox: D05951
* NIKKAJI: J5.351A
